Organism: Mus musculus

Ligands in cell-cell communication lists:
Lep (Leptin): listed by Baccin 2020, CellChatDB v2, CellTalkDB, ConnectomeDB2025, LIANA mouse consensus, NicheNet v1, OmniPath ligrecextra, Skelly 2018; LEP signalling; secreted signaling; KEGG: mmu04080; stimulation; GrowthFactor; secreted ligand; curators' verdict: not expressed; PMID 9344648, 37002197, 9463481, 8608603, 12226096, 9207021, 33961781, 9218470, 36959263, 22405007, 9786864, 23331499
Apod (Apolipoprotein D): listed by Baccin 2020, ConnectomeDB2025, LIANA mouse consensus, OmniPath ligrecextra, Skelly 2018; inferred from the human pair; secreted ligand; curators' verdict: correct; PMID 11344130
Angptl4 (Angiopoietin-related protein 4): listed by ConnectomeDB2025; PMID 38147550
Insl3 (Insulin-like 3): listed by NicheNet v1; predicted
Ptprc (Receptor-type tyrosine-protein phosphatase C): listed by NicheNet v1; predicted

Receptor: Lepr
Protein name: Leptin receptor